Organism: Vibrio vulnificus CMCP6
Source: RegPrecise 3
Regulator type: Transcription factor
Regulation mode: repressor
Size: 20 genes in 15 operons
Method: comparative genomics reconstruction; positions are relative to the first gene's start codon

Regulated operons:
Operon folD
  Site: AAGCAAACGTTTGCGT at -86 (score 6.2)
  folD (VV1_2022): Methylenetetrahydrofolate dehydrogenase (NADP+) (EC 1.5.1.5) / Methenyltetrahydrofolate cyclohydrolase (EC 3.5.4.9)
Operon purC
  Site: AGGCAAACGTTTGCTT at -134 (score 6.1)
  purC (VV1_2797): Phosphoribosylaminoimidazole-succinocarboxamide synthase (EC 6.3.2.6)
Operon purE-purK
  Site: AAGCAAACGTTTGCTT at -89 (score 6.2)
  purE (VV1_1054): Phosphoribosylaminoimidazole carboxylase catalytic subunit (EC 4.1.1.21)
  purK (VV1_1053): Phosphoribosylaminoimidazole carboxylase ATPase subunit (EC 4.1.1.21)
Operon purM-purN
  Site: GCGCAAACGTTTGCTC at -81 (score 5.6)
  purM (VV1_1900): Phosphoribosylformylglycinamidine cyclo-ligase (EC 6.3.3.1)
  purN (VV1_1899): Phosphoribosylglycinamide formyltransferase (EC 2.1.2.2)
Operon purB
  Site: GCGCAAACGTTTGCGC at -89 (score 5.6)
  purB (VV1_2928): Adenylosuccinate lyase (EC 4.3.2.2)
Operon xanP
  Site: TAGCAAACGATTGCTT at -184 (score 5.2)
  xanP (VV1_0856): Xanthine permease
Operon gsk
  Site: TAGCAAACGTTTGCTA at -93 (score 5.4)
  gsk (VV1_2924): Inosine-guanosine kinase (EC 2.7.1.73)
Operon purH-purD
  Site: TGCCAAACGATTGCGC at -201 (score 4.2)
  purH (VV1_1227): IMP cyclohydrolase (EC 3.5.4.10) / Phosphoribosylaminoimidazolecarboxamide formyltransferase (EC 2.1.2.3)
  purD (VV1_1226): Phosphoribosylamine--glycine ligase (EC 6.3.4.13)
Operon ushA
  Site: AGTCAAACGTTTGCCT at -244 (score 5.3)
  ushA (VV1_0248): UDP-sugar hydrolase (EC 3.6.1.45); 5'-nucleotidase (EC 3.1.3.5)
Operon fhs-fhs
  Site: CCGCAAACGTTTGCGT at -38 (score 5.6)
  fhs (VV20217): Formate--tetrahydrofolate ligase (EC 6.3.4.3)
  fhs (VV20216): Formate--tetrahydrofolate ligase (EC 6.3.4.3)
Operon purL
  Site: ACGCAAACGGTTGCTT at -159 (score 5.9)
  purL (VV1_0340): Phosphoribosylformylglycinamidine synthase, synthetase subunit (EC 6.3.5.3) / Phosphoribosylformylglycinamidine synthase, glutamine amidotransferase subunit (EC 6.3.5.3)
Operon purT
  Site: AAGCAAACGTTTGCTT at -83 (score 6.2)
  purT (VV1_2378): Phosphoribosylglycinamide formyltransferase 2 (EC 2.1.2.-)
Operon upp
  Site: GAGCAAACGTTTGCGC at -107 (score 5.5)
  upp (VV1_1901): Uracil phosphoribosyltransferase (EC 2.4.2.9)
Operon cvpA-purF
  Site: AAGAAAACGTTTGCGT at -63 (score 6)
  cvpA (VV1_1996): Colicin V production protein
  purF (VV1_1997): Amidophosphoribosyltransferase (EC 2.4.2.14)
Operon glyA
  Site: ACGAAAACGTTTGCGT at -73 (score 6.1)
  glyA (VV1_0286): Serine hydroxymethyltransferase (EC 2.1.2.1)

Regulon: PurR regulon
Biological process: Purine metabolism
Effector: Hypoxanthine; Guanine
Regulator family: LacI
Regulator locus tag: VV1_2138
Regulog: PurR - Vibrionales
